A KEGG ortholog group

## Reactions catalysed
* 4-Cresol + 4 Oxidized azurin + H2O <=> 4-Hydroxybenzaldehyde + 4 Reduced azurin + 4 H+ (R02675)
* 2,4-Dimethylphenol + 4 Oxidized azurin + H2O <=> 4-Hydroxy-3-methylbenzaldehyde + 4 Reduced azurin + 4 H+ (R11194)

## Pathways
* Toluene degradation (map00623)
* Metabolic pathways (map01100)
* Microbial metabolism in diverse environments (map01120)

## Functional classification
* Enzymes > 1. Oxidoreductases > 1.17  Acting on CH or CH2 groups > 1.17.9 > 1.17.9.1  4-methylphenol dehydrogenase (hydroxylating)

Name of this ortholog: 4-cresol dehydrogenase (hydroxylating) flavoprotein subunit
KEGG ortholog K05797
Symbol: pchF
EC: 1.17.9.1

## Cross-references
* RN: R02675 R11194
* GO: 0018695

## References
* Kim J et al. Cloning, sequencing, and expression of the structural genes for the cytochrome and flavoprotein subunits of p-cresol methylhydroxylase from two strains of Pseudomonas putida. J Bacteriol 176:6349-61 (1994) PMID:7929007
* Chen YF et al. The catabolism of 2,4-xylenol and p-cresol share the enzymes for the oxidation of para-methyl group in Pseudomonas putida NCIMB 9866. Appl Microbiol Biotechnol 98:1349-56 (2014) doi:10.1007/s00253-013-5001-z
